(R)-pantothenate biosynthesis in Leptothrix cholodnii (strain ATCC 51168 / LMG 8142 / SP-6) (Leptothrix discophora (strain SP-6))

Class: Cofactor biosynthesis

Sub-pathway: (R)-pantoate from 3-methyl-2-oxobutanoate
Step 1 of 2: 3-methyl-2-oxobutanoate hydroxymethyltransferase, gene panB (Lcho_1178), UniProt B1Y4K8, EC 2.1.2.11
  (6R)-5,10-methylene-5,6,7,8-tetrahydrofolate + 3-methyl-2-oxobutanoate + H2O = 2-dehydropantoate + (6S)-5,6,7,8-tetrahydrofolate [RHEA:11824]
  Cofactors: Mg(2+)
  Location: Cytoplasm
  Evidence for the pathway: by sequence model

Sub-pathway: beta-alanine from L-aspartate
Step 1 of 1: Aspartate 1-decarboxylase, gene panD (Lcho_2657), UniProt B1Y852, EC 4.1.1.11
  L-aspartate + H(+) = beta-alanine + CO2 [RHEA:19497]
  Cofactors: pyruvate
  Location: Cytoplasm
  Function: Catalyzes the pyruvoyl-dependent decarboxylation of aspartate to produce beta-alanine.
  Evidence for the pathway: by sequence model

Sub-pathway: (R)-pantothenate from (R)-pantoate and beta-alanine
Step 1 of 1: Pantothenate synthetase, gene panC (Lcho_1177), UniProt B1Y4K7, EC 6.3.2.1
  (R)-pantoate + beta-alanine + ATP = (R)-pantothenate + AMP + diphosphate + H(+) [RHEA:10912]
  Location: Cytoplasm
  Evidence for the pathway: by sequence model
